The first steps of autophagy
Chronic granulomatous disease. Dirk Roos. Br Med Bull. 2016 Jun;118(1):50-63. PMC5127417, F2

The first steps of autophagy. The autophagy pathway proceeds through a series of stages, including nucleation of the autophagic vesicle, elongation and closure of the autophagosome membrane to envelop cytoplasmic constituents, docking of the autophagosome with lysosomes and degradation of the material inside the autophagosome. For details, see Ref. . This picture shows an essential step in the process of elongation, i.e. lipidation of Atg8-like proteins, such as LC3, and targeting of these lipidated proteins to the autophagosomal membrane. The delipidation of these proteins, also by Atg4, is inhibited by ROS, the source of which can vary with the cell involved and the cause of autophagy induction. In case of disturbed ROS production, as in CGD macrophages, the delipidation will be increased and autophagosome formation will be decreased.
